Organism: Homo sapiens
Source: HPA subcellular, main location

Members (181):
- ABHD14B, AEN, ANKRD49, ANXA10, APTX, ASXL1, ATF3, ATXN3, BMAL2, BRD3OS, BUD23, C11orf68, C19orf53, C1D, C8orf34, CACHD1, CDCA7L, CERCAM, CHD3, CHLSN, CRYL1, CT45A1, CT45A10, CT45A2, CT45A3, CT45A5, CT45A6, CT45A7, CT45A8, CT45A9, DCAF13, DDA1, DDX23, DDX5, DDX51, DDX52, DEDD, DEGS2, DLG3, DMRT2, DOLK, DRGX, DRICH1, DTX3, DUX4, E2F8, EID3, EIPR1, ELL3, ENSA
- ERFL, ESF1, ETV3L, EXOSC2, FAM193B, FAM204A, FAM32A, FAM98C, FBXO11, FBXO36, FBXW10B, FGF7, GFPT1, GIN1, GLI2, GPR137, GSTO2, GTF3C1, GZF1, H1-10, HECTD1, HJURP, HOXD9, IFI16, IRX2, JADE3, JRK, LDB2, LDOC1, LEUTX, LHX8, LIN28B, MACROD2, MAD2L1BP, MAP3K9, MBD3L2, MBD3L2B, MBD3L3, MBD3L4, MBD3L5, MCM10, MED27, MOB1B, MPHOSPH6, MXD3, MYL5, NEPRO, NKIRAS2, NMD3, NPM2
- NRIP1, NSA2, NSUN5, NUB1, NUDT16, OARD1, ORC4, OSCP1, PCDHAC1, PCID2, PCTP, PELP1, PHF6, PIK3CB, PIN4, PJA1, PNKP, PNRC1, POP4, PRMT6, PRRG2, PYDC2, RASSF4, RBBP5, RBIS, RBMY1F, REXO4, RGS12, RIOX2, RPP30, RRP36, RTF2, SANBR, SDAD1, SELENOH, SHLD3, SIX6OS1, SLBP, SLC7A10, SMAD2, SNORC, SPTY2D1, SREK1IP1, SSX1, SSX2, SSX3, SSX4, SSX5, SSX7, SUB1
- TAS2R5, TCEAL9, TCF19, TICAM1, TIFA, TMEM35B, TNNT2, TNPO2, TRMT5, TSPYL1, TSR2, TSSK3, TTC3, UBE2R2, UBR3, USF3, USP37, WDR74, XPO6, ZBTB43, ZEB2, ZFP91, ZMAT4, ZNF354A, ZNF571, ZNF577, ZNF597, ZNF692, ZNF77, ZNF771, ZSCAN26

Category: Nucleoli;Nucleoplasm